iECH74115_1262: Urea Cycle
Organism: Escherichia coli O157:H7 str. EC4115
1 reaction and 3 genes.

1. Urease, EC 3.5.1.5
   H2O + 2 H+ + Urea => CO2 + 2 Ammonium  (cytosol)
   Genes: ureB [ECH74115_1322] and ureC [ECH74115_1323] and ureA [ECH74115_1321]

Genes: ureB, ureC, ureA